MNXR151461: 2 Hydroxymuconate semialdehyde

Reaction: NADH + 2-Hydroxymuconate = 2-Hydroxymuconate semialdehyde + NAD(+) + H2O
Not balanced or not checked.
Compounds:
- NADH (MNXM10; chebi:57945), C21H27N7O14P2, charge -2, SMILES NC(=O)C1=CN([C@@H]2O[C@H](COP(=O)([O-])OP(=O)([O-])OC[C@H]3O[C@@H](N4C=NC5=C4N=CN=C5N)[C@H](O)[C@@H]3O)[C@@H](O)[C@H]2O)C=CC1
- 2-Hydroxymuconate (MNXM730248; biggM:2hmc)
- 2-Hydroxymuconate semialdehyde (MNXM726702; biggM:2hmcnsad)
- NAD(+) (MNXM8; chebi:57540), C21H26N7O14P2, charge -1, SMILES NC(=O)C1=CC=C[N+]([C@@H]2O[C@H](COP(=O)([O-])OP(=O)([O-])OC[C@H]3O[C@@H](N4C=NC5=C4N=CN=C5N)[C@H](O)[C@@H]3O)[C@@H](O)[C@H]2O)=C1
- H2O (WATER; mnx:WATER), H2O, charge 0, SMILES [H]O[H]
EC numbers: 1.2.1.85 (2-hydroxymuconate-6-semialdehyde dehydrogenase)

The same reaction in each source database:
- BiGG HMSD (2 Hydroxymuconate semialdehyde): 3 H+ + Nicotinamide adenine dinucleotide - reduced + 2-Hydroxymuconate = H2O H2O + Nicotinamide adenine dinucleotide + 2-Hydroxymuconate semialdehyde
